Relations of Homo sapiens 3,3,3-tetraminium(4+) in HumanCyc, through Pathway Commons
Pathway Commons derived these pairs by rule from the database's reactions. Any PMIDs belong to those reactions, and may not test the pair.

3,3,3-tetraminium(4+) is used to produce 3-ammoniopropanal; bis(3-azaniumylpropyl)azanium; hydrogen peroxide.